Methionine Metabolism in Saccharomyces cerevisiae
Subsystem of OptFlux repository model iMH805_775, a genome-scale metabolic model of Saccharomyces cerevisiae. It holds 22 reactions.

reaction | equation | compartment | EC | gene rule | PMID
763: homoserine O-trans-acetylase | Acetyl-CoA + L-Homoserine <=> O-Acetyl-L-homoserine + Coenzyme A | cytoplasm | 2.3.1.31 | - | 16232856
150: O-acetylhomoserine (thiol)-lyase | O-Acetyl-L-homoserine + Methanethiol <=> Acetate + H+ + L-Methionine | cytoplasm | 2.5.1.49 | - | 15042590
151: O-acetylhomoserine (thiol)-lyase | O-Acetyl-L-homoserine + Hydrogen sulfide <=> Acetate + H+ + L-Homocysteine | cytoplasm | 2.5.1.49 | - | 15042590
865: metb1 | O-Acetyl-L-homoserine + L-Cysteine <=> Acetate + L-Cystathionine + H+ | cytoplasm | 2.5.1.48 | - | 10821189
1612: metb1 | O-Acetyl-L-homoserine + L-Cysteine <=> Acetate + L-Cystathionine + H+ | cytoplasm | 2.5.1.48 | - | 10821189
359: cystathionine g-lyase | L-Cystathionine + H2O <=> 2-Oxobutanoate + L-Cysteine + Ammonium | cytoplasm | 4.4.1.1 | - | 1577698
1174: O-succinylhomoserine lyase (L-cysteine) | L-Cysteine + O-Succinyl-L-homoserine <=> L-Cystathionine + H+ + Succinate | cytoplasm | - | - | 8511969
360: cystathionine b-lyase | L-Cystathionine + H2O <=> L-Homocysteine + Ammonium + Pyruvate | cytoplasm | 4.4.1.8 | - | 10922376
148: adenosylhomocysteinase | S-Adenosyl-L-homocysteine + H2O <=> Adenosine + L-Homocysteine | cytoplasm | 3.3.1.1 | - | 15556636
866: methionine synthase | 5-Methyltetrahydrofolate + L-Homocysteine <=> H+ + L-Methionine + 5,6,7,8-Tetrahydrofolate | cytoplasm | 2.1.1.14 | - | 16083849
864: methionine adenosyltransferase | ATP + H2O + L-Methionine <=> S-Adenosyl-L-methionine + Phosphate + Diphosphate | cytoplasm | 2.5.1.6 | - | 194884
135: adenosylmethionine decarboxylase | S-Adenosyl-L-methionine + H+ <=> S-Adenosylmethioninamine + CO2 | cytoplasm | 4.1.1.50 | - | 3087344
417: diphthine synthase | S-Adenosyl-L-methionine + 2-(3-Carboxy-3-aminopropyl)-L-histidine <=> S-Adenosyl-L-homocysteine + 2-[3-Carboxy-3-(methylammonio)propyl]-L-histidine + H+ | cytoplasm | 2.1.1.98 | - | 1508200
1611: methionine adenosyltransferase | ATP + H2O + L-Methionine <=> S-Adenosyl-L-methionine + Phosphate + Diphosphate | cytoplasm | 2.5.1.6 | - | 194884
876: 5-methyltetrahydropteroyltriglutamate-homocysteine S-methyltransferase | L-Homocysteine + 5-Methyltetrahydropteroyltri-L-glutamate <=> Tetrahydropteroyltri-L-glutamate + L-Methionine | cytoplasm | 2.1.1.14 | - | 3542720
1284: 2-keto-4-methylthiobutyrate transamination | 2-keto-4-methylthiobutyrate + L-Glutamate <=> 2-Oxoglutarate + L-Methionine | cytoplasm | - | - | 14506228
1426: cystathionine b-lyase | L-Cystathionine + H2O <=> L-Homocysteine + Ammonium + Pyruvate | cytoplasm | 4.4.1.8 | - | 10922376
1175: O-succinylhomoserine lyase (elimination) | H2O + O-Succinyl-L-homoserine <=> 2-Oxobutanoate + H+ + Ammonium + Succinate | cytoplasm | 2.5.1.48 | - | -
888: 5'-methylthioadenosine phosphorylase | 5-Methylthioadenosine + Phosphate <=> 5-Methylthio-5-deoxy-D-ribose 1-phosphate + Adenine | cytoplasm | - | - | 14506228
895: 5-methylthioribose-1-phosphate isomerase | 5-Methylthio-5-deoxy-D-ribose 1-phosphate <=> 5-Methylthio-5-deoxy-D-ribulose 1-phosphate | cytoplasm | - | - | 14506228
859: 5-Methylthio-5-deoxy-D-ribulose 1-phosphate dehydratase | 5-Methylthio-5-deoxy-D-ribulose 1-phosphate <=> 2,3-diketo-5-methylthio-1-phosphopentane + H2O | cytoplasm | - | - | 14506228
418: 2,3-diketo-5-methylthio-1-phosphopentane degradation reaction | 2,3-diketo-5-methylthio-1-phosphopentane + 3 H2O <=> 2-keto-4-methylthiobutyrate + Formate + 6 H+ + Phosphate | cytoplasm | 3.1.3.77 | - | 14506228